Kcnd2 (MGI:MGI:102663)
Organism: Mus musculus
Type: Gene Ontology causal activity model

Annotated activities:
- Kcnd2 acts causally upstream of or within action potential (occurs in cerebellar granule cell) [PMID 20573902]
- Kcnd2 has protein binding; input Kcnab1; occurs in heart ventricle [PMID 15662035]
- Kcnd2 has protein binding; input Kcne2; occurs in regular ventricular cardiac myocyte [PMID 18603586]
Other statements:
- Kcnd2 (located in dendritic spine (part of CNS neuron (sensu Vertebrata); part of hippocampus CA1)) [PMID 21943606]
- Kcnd2 (located in membrane) [PMID 18603586]